RHEA:81531: desmethylrestrictinol + S-adenosyl-L-methionine = restrictinol + S-adenosyl-L-homocysteine + H(+)

Left side:
- desmethylrestrictinol: CHEBI:231922; formula C16H26O3, charge 0; SMILES CCC/C=C/C=C/C=C(\C)[C@@H]1OC[C@H](C)[C@H](O)[C@H]1O
- S-adenosyl-L-methionine [S-adenosyl-L-methionine zwitterion]: CHEBI:59789; formula C15H23N6O5S, charge 1; SMILES C[S+](CC[C@H]([NH3+])C(=O)[O-])C[C@H]1O[C@@H](n2cnc3c(N)ncnc32)[C@H](O)[C@@H]1O
Right side:
- restrictinol: CHEBI:231923; formula C17H28O3, charge 0; SMILES CCC/C=C/C=C/C=C(\C)[C@@H]1OC[C@H](C)[C@H](OC)[C@H]1O
- S-adenosyl-L-homocysteine [S-adenosyl-L-homocysteine zwitterion]: CHEBI:57856; formula C14H20N6O5S, charge 0; SMILES Nc1ncnc2c1ncn2[C@@H]1O[C@H](CSCC[C@H]([NH3+])C(=O)[O-])[C@@H](O)[C@H]1O
- H(+) [hydron]: CHEBI:15378; formula H, charge 1; SMILES [H+]
Reaction SMILES (left to right): CCC/C=C/C=C/C=C(\C)[C@@H]1OC[C@H](C)[C@H](O)[C@H]1O.C[S+](CC[C@H]([NH3+])C(=O)[O-])C[C@H]1O[C@@H](N2C=NC3=C2N=CN=C3N)[C@H](O)[C@@H]1O>>CCC/C=C/C=C/C=C(\C)[C@@H]1OC[C@H](C)[C@H](OC)[C@H]1O.NC1=NC=NC2=C1N=CN2[C@@H]1O[C@H](CSCC[C@H]([NH3+])C(=O)[O-])[C@@H](O)[C@H]1O.[H+]
Status: approved, chemically balanced.

Enzymes curated in Swiss-Prot (2 proteins, 2 organisms):
- Aspergillus nomiae NRRL (strain ATCC 15546 / NRRL 13137 / CBS 260.88 / M93): rstn1, O-methyltransferase rstn1 (A0A0L1JF88; physiological direction left-to-right; experimental; PMID:33857369)
- Aspergillus sclerotiorum: resE, O-methyltransferase resE (P0DXV1; physiological direction left-to-right; curator inference; PMID:39105744)

Literature: PMID:33857369
